Agarotriose
KEGG glycan G09262
Also called: (Gal)2 (L3,6-Anhydro-Gal)1

[Properties]
* Mass: 486.4
* Composition: (Gal)2 (L3,6-Anhydro-Gal)1

[Cross-references]
* CCSD
* GlyTouCan: G80137ZE
* JCGGDB: JCGG-STR014599
